chikusetsu saponin IVa
Cricetulus griseus, Comparative Toxicogenomics Database, MeSH C098580

Chikusetsu saponin IVa results in decreased activity of protein:
- SLCO1B1 (PMID 38761881)
